EC 3.2.1.4: cellulase (BRENDA) (part 18 of 49)
Reaction: endohydrolysis of (1->4)-beta-D-glucosidic linkages in cellulose, lichenin and cereal beta-D-glucans

Ki:
- inhibition kinetics of different lignin forms; Trichoderma reesei [Zanchetta 2018]
- 0.051 mM for sodium hypochlorite; Beltraniella portoricensis [Baba 2005]
- 0.1 mM for D-glucono-1,5-lactone (pH 6.0, 95°C); Pyrococcus furiosus [Bauer 1999]
- 0.574 mM for sodium dodecyl benzene sulfonate; Beltraniella portoricensis [Baba 2005]
- 1.6 mM for cellobiose (substrate: bacterial celulose, endoglucanase Cel 7B); Trichoderma reesei [Gruno 2004]
- 1.6 mM for laminaribiose (pH 6.0, 95°C); Pyrococcus furiosus [Bauer 1999]
- 11 mM for cellobiose (substrate: amorphous celulose, endoglucanase Cel 7B); Trichoderma reesei [Gruno 2004]
- 3 mM for cellobiose (pH 6.0, 95°C); Pyrococcus furiosus [Bauer 1999]
- 34 mM for cellobiose (substrate: amorphous celulose, endoglucanase Cel 34); Trichoderma reesei [Gruno 2004]
- 9.08 mM for cellobiose (pH 5.5, 50°C); Pyrococcus horikoshii [Kim 2010a]
- 90 mM for D-glucose (pH 6.0, 95°C); Pyrococcus furiosus [Bauer 1999]

IC50:
- 0.303 mM for linear alkyl benzene sulfonate; Staphylotrichum coccosporum [Koga 2008]
- 0.039 mM for sodium hypochlorite; Staphylotrichum coccosporum [Koga 2008]

KM:
- KM is 14.3 mg/ml, substrate carboxymethyl cellulose, recombinant enzyme, pH 5.0, 60°C; Volvariella volvacea [Li 2018c]
- KM value: 20 mg carboxymethylcellulose/ml. Vmax value: 854 U/mg protein, one unit defined as the release of 1 mircomol of glucose equivalent per minute from carboxymethylcellulose; Aspergillus oryzae [Javed 2008]
- KM-value for carboxymethyl cellulase is 1.3 g/l, KM-value for beta-glucan is 1.14 g/l, endoglucanase EG44; Chrysosporium lucknowense [Bukhtojarov 2004a]
- KM-value for carboxymethyl cellulase is 11 g/l, KM-value for beta-glucan is 0.12 g/l, endoglucanase EG28; Chrysosporium lucknowense [Bukhtojarov 2004a]
- KM-value for carboxymethyl cellulase is 2.4 g/l, KM-value for beta-glucan is 1.8 g/l, endoglucanase EG51; Chrysosporium lucknowense [Bukhtojarov 2004b]
- KM-value for carboxymethyl cellulase is 4.6 g/l, KM-value for beta-glucan is 0.17 g/l, endoglucanase EG60; Chrysosporium lucknowense [Bukhtojarov 2004b]
- KM-value for carboxymethyl cellulase is 5.4 g/l, KM-value for beta-glucan is 3.0 g/l, endoglucanase EG25; Chrysosporium lucknowense [Bukhtojarov 2004a]
- KM-value for carboxymethyl cellulase is 6.8 g/l, KM-value for beta-glucan is 0.46 g/l, endoglucanase EG47; Chrysosporium lucknowense [Bukhtojarov 2004b]
- KM-value for carboxymethyl cellulose is 45 mg/ml; Trichoderma longibrachiatum [Saad 2004]
- KM-value for carboxymethyl cellulose: 3.5% w/v (enzyme from strain NIAB442), 2.5% w/v (enzyme from deoxyglucose- and streptomycin-resistant mutant 51 Smr); Cellulomonas biazotea [Rajoka 2004]
- KM-value for carboxymethylcellulase is 6.25 mg/ml at pH 5.0, 50°C; Gymnascella citrina [Jabbar 2008]
- KM-value for carboxymethylcellulose is 1.5 mg/ml; Bacillus sp. (in: Bacteria) [Mawadza 2000]
- KM-value for carboxymethylcellulose is 1.7 mg/ml; Bacillus sp. (in: Bacteria) [Mawadza 2000]
- KM-values of N-terminal and C-terminal deletion mutants; Pyrococcus horikoshii [Yang 2012]
- Km and Vmax are 0.704 mg/ml and 0.02985 mmol/ml/min, respectively; Bacillus sp. SR22 [Dos Santos 2018]
- Km for carboxymethyl cellulose is 20 mg/ml; Lyrodus pedicellatus [Xu 2004]
- Km for carboxymethyl cellulose is 6.4 mg/ml, pH 5.5, 45°C, recombinant enzyme, Michaelis-Menten kinetics; Pseudoalteromonas sp. DY3 [Basit 2018]
- Km of 84.4 mg/ml for carboxymethyl cellulose as a substrate; Rhizobium leguminosarum bv. trifolii [Robledo 2008]
- Km-value for carboxymethyl cellulose is 16.07 mg/ml; uncultured microorganism [Feng 2007]
- Km-value for carboxyymethylcellulose is 7.1 g/L at pH 8.5 and at 40°C; Niallia circulans [Hakamada 2002]
- Km-value is 0.1 mg/ml glucose for hydrolysis of carboxymethyl cellulose; Trichoderma viride [Liu 2006a]
- Km-values: 4.8 mg/ml for carboxymethyl cellulose at 50 and 60°C, 4.5 mg/ml for carboxymethyl cellulose at 70°C, 4.2 mg/ml for carboxymethyl cellulose at 80°C, and 18.4 mg/ml for amorphous cellulose; Bacillus sp. (in: Bacteria) [Saleem 2008]
- Michaelis-Menten kinetics, Km is 9.82 mg/ml for barley beta-1,4-D-glucan; Thermochaetoides thermophila [Hua 2018]
- Michaelis-Menten kinetics, overview; Acetivibrio thermocellus [Nath 2019]
- Vmax and Km are 339 U/mg and 2.57 mg/ml, respectively, Michaelis-Menten kinetics and thermodynamic analysis, overview; uncultured bacterium [Khalili Ghadikolaei 2018]
- for digestion of carboxymethyl cellulose KM-value: 5.4 mg/ml and Vmax-value: 3118.4 U/mg; Teleogryllus emma [Kim 2008b]
- immobilized enzyme; Trichoderma reesei [Busto 1998]
- kinetic analysis; Cellulomonas fimi [Saxena 2018]
- kinetics of Rucel5B with different substrates, overview; uncultured rumen bacterium [Bao 2011]
- the KM-value for the carboxymethylcellulose Na salt is 4.6 mg/ml; Thermochaetoides thermophila [Li 2003a]
- the Km-values for barley beta-glucan and carboxymethylcellulose are 0.32 mg/ml and 0.5 mg/ml; Orpinomyces joyonii [Ye 2001]
- the enzyme has a Km of 0.1299 mg/ml and a Vmax of 0.097 mol/min/ml, Michaelis-Menten kinetic modeling; Amphobotrys ricini [Silva 2018]
- thermodynamic kinetics of the endoglucanase at different concentrations of butanol; Rhodococcus sp. [Zeng 2018]
- 0.0017 mM for N-[2-N-[(S-(4-deoxy-4-dimethylamino-phenylazophenylthioureido-beta-D-glucopyranosyl)-(1->4)-beta-D-glucopyranosyl-(1->4)-beta-D-glucopyranosyl-(1->4)-beta-D-glucopyranosyl-(1->4)-beta-D-glucopyranosyl-(1->4)-beta-D-glucopyranosyl)-2-thioacetyl]aminoethyl]-1-naphthylamine-5-sulfonate (pH 3, 80°C, chimeric fusion protein CelA-SSO1949-CelA, that consists of 70 amino acids CelA followed by 163 amino acids SSO1949 and 29 amino acids CelA); Thermotoga maritima, Saccharolobus solfataricus [Kufner 2013]
- 0.00174 mM for N-[2-N-[(S-(4-deoxy-4-dimethylamino-phenylazophenylthioureido-beta-D-glucopyranosyl)-(1->4)-beta-D-glucopyranosyl-(1->4)-beta-D-glucopyranosyl-(1->4)-beta-D-glucopyranosyl-(1->4)-beta-D-glucopyranosyl-(1->4)-beta-D-glucopyranosyl)-2-thioacetyl]aminoethyl]-1-naphthylamine-5-sulfonate (pH and temperature not specified in the publication, hybrid protein (CelA-SSO1949-CelA, consisting of 262 amino acids) based on beta-endoglucanase from Sulfolobus solfataricus P2 and beta-endoglucanase from Thermotoga maritima); Saccharolobus solfataricus [Kufner 2013]
- 0.002 mM for N-[2-N-[(S-(4-deoxy-4-dimethylaminophenylazophenylthioureido-beta-D-glucopyranosyl)-(1->4)-beta-D-glucopyranosyl-(1->4)-beta-D-glucopyranosyl-(1->4)-beta-D-glucopyranosyl-(1->4)-beta-D-glucopyranosyl-(1->4)-beta-D-glucopyranosyl)-2-thioacetyl]aminoethyl]-1-naphthylamine-5-sulfonate (pH 1.8, 80°C); Saccharolobus solfataricus [Huang 2005a, Huang 2005b]
- 0.0037 mM for carboxymethyl cellulose (pH 5.0, 50°C); Phanerodontia chrysosporium [Huy 2016a, Huy 2016b]
- 0.0055 mM for N-[2-N-[(S-(4-deoxy-4-dimethylamino-phenylazophenylthioureido-beta-D-glucopyranosyl)-(1->4)-beta-D-glucopyranosyl-(1->4)-beta-D-glucopyranosyl-(1->4)-beta-D-glucopyranosyl-(1->4)-beta-D-glucopyranosyl-(1->4)-beta-D-glucopyranosyl)-2-thioacetyl]aminoethyl]-1-naphthylamine-5-sulfonate (pH 3, 80°C, native enzyme); Thermotoga maritima [Kufner 2013]
- 0.027 mM for soybean husk (pH 5.5, 50°C); Trichoderma reesei [Balsan 2012]
- 0.04 mM for cellotetraose (cellulase II-A); Trichoderma viride [Okada 1975b]
- 0.061 mM for 4-nitrophenyl cellotrioside (pH 6.0, 95°C); Pyrococcus furiosus [Bauer 1999]
- 0.092 mM for Smallanthus sonchifolius cellulose (pH 5.5, 50°C); Trichoderma reesei [Balsan 2012]
- 0.092 mM for sugarcane bagasse (pH 5.5, 50°C); Trichoderma reesei [Balsan 2012]
- 0.1 mM for 4-methylumbelliferyl cellobioside (mutant Q274V, pH 5.0, 45°C); Trichoderma reesei [Bayram Akcapinar 2015]
- 0.111 mM for 4-methylumbelliferyl cellobioside (mutant K272F, pH 5.0, 45°C); Trichoderma reesei [Bayram Akcapinar 2015]
- 0.114 mM for 4-methylumbelliferyl cellobioside (mutant Q126F, pH 5.0, 45°C); Trichoderma reesei [Bayram Akcapinar 2015]
- 0.12 mM for 4-nitrophenyl cellotetraoside (pH 6.0, 95°C); Pyrococcus furiosus [Bauer 1999]
- 0.125 mM for 4-methylumbelliferyl cellobioside (wild-type, pH 5.0, 45°C); Trichoderma reesei [Bayram Akcapinar 2015]
- 0.15 mM for 4-nitrophenyl cellobioside (pH 6.0, 95°C); Pyrococcus furiosus [Bauer 1999]
- 0.15 mM for cellopentaose (cellulase II-A); Trichoderma viride [Okada 1975b]
- 0.174 mM for rice husk (pH 5.5, 50°C); Trichoderma reesei [Balsan 2012]
- 0.197 mM for 2,4-dinitrophenyl beta-D-cellobioside (50°C, mutant enzyme E424G); Thermobifida fusca [Zhou 2004]
- 0.2038 mM for 2',4'-dinitrophenyl-beta-D-cellobiose (endoglucanase A); Cellulomonas fimi [Tomme 1994]
- 0.2085 mM for 2',4'-dinitrophenyl-beta-D-cellobiose (chimeric xylanase/endoglucanase); Cellulomonas fimi [Tomme 1994]
- 0.21 mM for 4-methylumbelliferyl beta-D-lactoside (mutant N54C/P191C, pH 5.0, 22°C); Rasamsonia emersonii [Voutilainen 2010]
- 0.211 mM for wheat straw (pH 5.5, 50°C); Trichoderma reesei [Balsan 2012]
- 0.23 mM for 4-methylumbelliferyl beta-D-lactoside (mutant G4C/A72C/N54C/P191C/T243C/A375C, pH 5.0, 22°C); Rasamsonia emersonii [Voutilainen 2010]
- 0.24 mM for p-nitrophenyl-beta-D-cellopentaoside; Thermotoga maritima [Rahman 2002]
- 0.25 mM for p-nitrophenyl-beta-D-cellotetraoside; Thermotoga maritima [Rahman 2002]
- 0.26 mM for 4-methylumbelliferyl beta-D-lactoside (mutant G4C/A72C, pH 5.0, 22°C); Rasamsonia emersonii [Voutilainen 2010]
- 0.28 mM for cellopentaose (cellulase II-B); Trichoderma viride [Okada 1975b]
- 0.29 mM for 2,4-dinitrophenyl beta-D-cellobioside (50°C, mutant enzyme E424A); Thermobifida fusca [Zhou 2004]
- 0.31 mM for 4-methylumbelliferyl beta-D-lactoside (deglycosylated wild-type, pH 5.0, 22°C); Rasamsonia emersonii [Voutilainen 2010]
- 0.31 mM for 4-methylumbelliferyl beta-D-lactoside (mutant T243C/A375C, pH 5.0, 22°C); Rasamsonia emersonii [Voutilainen 2010]
- 0.33 mM for 4-methylumbelliferyl beta-D-lactoside (wild-type, pH 5.0, 22°C); Rasamsonia emersonii [Voutilainen 2010]
- 0.33 mM for cellohexaose (cellulase II-A); Trichoderma viride [Okada 1975b]
- 0.35 mM for p-nitrophenyl cellobiose (50°C, mutant enzyme C372A/C412A); Pyrococcus horikoshii [Kang 2007a]
- 0.352 mM for 4-nitrophenyl D-cellobioside (N-glycosylation mutant residue D270, pH 4.8, 45°C); Trichoderma reesei [Qi 2014]
- 0.36 mM for 4-nitrophenyl cellopentaoside (pH 6.0, 95°C); Pyrococcus furiosus [Bauer 1999]
- 0.363 mM for 4-nitrophenyl D-cellobioside (wild-type, pH 4.8, 45°C); Trichoderma reesei [Qi 2014]
- 0.369 mM for 4-nitrophenyl D-cellobioside (N-glycosylation mutant residue D45, pH 4.8, 45°C); Trichoderma reesei [Qi 2014]
- 0.37 mM for 4-nitrophenyl cellobioside (pH 6.0, 70°C); Pyrococcus horikoshii [Yang 2012]
- 0.381 mM for cellohexaose; Irpex lacteus [Kanda 1980]
- 0.42 mM for cellotetraose (cellulase II-B); Trichoderma viride [Okada 1975b]
- 0.426 mM for 4-nitrophenyl D-cellobioside (N-glycosylation mutant residue 384, pH 4.8, 45°C); Trichoderma reesei [Qi 2014]
- 0.45 mM for cellohexaose; Trichoderma viride [Okada 1976]
- 0.46 mM for cellopentaose (cellulase II-A); Trichoderma viride [Okada 1975b]
- 0.46 mM for p-nitrophenyl cellobiose (50°C, mutant enzyme C106A/C159A); Pyrococcus horikoshii [Kang 2007a]
- 0.56 mM for cellopentaose; Trichoderma viride [Okada 1976]
- 0.561 mM for cellopentaose; Irpex lacteus [Kanda 1980]
- 0.62 mM for cellopentaose (pH 7.0, 37°C); uncultured bacterium [Zhou 2016]
- 0.67 mM for cellotetraose; Trichoderma viride [Okada 1976]
- 0.697 mM for 2,4-dinitrophenyl beta-D-cellobioside (50°C, wild-type enzyme Cel9A-68); Thermobifida fusca [Zhou 2004]
- 0.72 mM for cellohexaose; Ruminococcus albus [Watanabe 1992]
- 0.76 mM for p-nitrophenyl cellobiose (pH 5-6, 50°C, mutant enzyme DELTAQ1-G5); Pyrococcus horikoshii [Kang 2007b]
- 0.78 mM for p-nitrophenyl cellobiose (50°C, mutant enzyme C106A/C159A/C372A/C412A); Pyrococcus horikoshii [Kang 2007a]
- 0.88 mM for p-nitrophenyl cellobiose (pH 5.5, 50°C, mutant enzyme I157A); Pyrococcus horikoshii [Kim 2007]
- 0.92 mM for p-nitrophenyl cellobiose (pH 5.5, 50°C, mutant enzyme T160A); Pyrococcus horikoshii [Kim 2007]
- 0.95 mM for p-nitrophenyl cellobiose (50°C, wild-type enzyme); Pyrococcus horikoshii [Kang 2007a]
- 0.95 mM for p-nitrophenyl cellobiose (pH 5-6, 50°C, wild-type enzyme); Pyrococcus horikoshii [Kang 2007b]
- 1.08 mM for carboxymethyl cellulose (pH 5.0, 70°C); Geobacillus sp. [Rastogi 2010]
- 1.116 mM for filter paper (pH 5.5, 50°C); Trichoderma reesei [Balsan 2012]
- 1.12 mM for p-nitrophenyl cellobiose (pH 5-6, 50°C, mutant enzyme Y299F); Pyrococcus horikoshii [Kang 2007b]
- 1.12 mM for p-nitrophenyl cellobiose (pH 5.5, 50°C, wild-type enzyme); Pyrococcus horikoshii [Kim 2007]
- 1.13 mM for p-nitrophenyl cellobiose (pH 5-6, 50°C, mutant enzyme lacking 5 residues at the C-terminus and 5 residies at the N-terminus); Pyrococcus horikoshii [Kang 2007b]
- 1.23 mM for p-nitrophenyl cellobiose (pH 5.5, 50°C, mutant enzyme H161A); Pyrococcus horikoshii [Kim 2007]
- 1.24 mM for p-nitrophenyl cellobiose (pH 5-6, 50°C, mutant enzyme E201Q); Pyrococcus horikoshii [Kang 2007b]
- 1.37 mM for p-nitrophenyl cellobiose (pH 5.5, 50°C, mutant enzyme G158A); Pyrococcus horikoshii [Kim 2007]
- 1.4 mM for 4-nitrophenyl D-cellobioside (pH 7.0, 37°C); uncultured bacterium [Zhou 2016]
- 1.44 mM for p-nitrophenyl cellobiose (pH 5-6, 50°C, mutant enzyme lacking 5 residues at the C-terminus); Pyrococcus horikoshii [Kang 2007b]
- 1.5 mM for p-nitrophenyl-beta-D-cellobioside (4°C); Dickeya chrysanthemi [Garsoux 2004]
- 1.55 mM for p-nitrophenyl cellobiose (pH 5.5, 50°C, mutant enzyme E163A); Pyrococcus horikoshii [Kim 2007]
- 1.58 mM for p-nitrophenyl cellobiose (pH 5.5, 50°C, mutant enzyme P164A); Pyrococcus horikoshii [Kim 2007]
- 1.63 mM for cellotriose (cellulase II-B); Trichoderma viride [Okada 1975b]
- 1.9 mM for p-nitrophenyl cellobiose (pH 5.5, 50°C, mutant enzyme C159A); Pyrococcus horikoshii [Kim 2007]
- 1.97 mM for carboxymethyl cellulose (mutant E225H-K207G-D37V, pH 6.0, 85°C); Thermotoga maritima [Zhang 2015b]
- 12.5 mM for carboxymethyl cellulose (pH 6.0, 95°C); Thermotoga petrophila [Ul Haq 2015]
- 13.3 mM for Barley beta-glucan (pH 7.0, 37°C); uncultured bacterium [Zhou 2016]
- 15.4 mM for cellotetraose; Ruminiclostridium josui [Fujino 1989]
- 151.7 mM for cellotriose (pH 7.0, 37°C); uncultured bacterium [Zhou 2016]
- 16.72 mM for yam cellulose (pH 5.5, 50°C); Trichoderma reesei [Balsan 2012]
- 18.3 mM for cellotetraose (pH 7.0, 37°C); uncultured bacterium [Zhou 2016]
- 2.4 mM for p-nitrophenyl cellobiose (pH 5-6, 50°C, mutant enzyme D385N); Pyrococcus horikoshii [Kang 2007b]
- 2.76 mM for p-nitrophenyl cellobiose (pH 5-6, 50°C, mutant enzyme H297N); Pyrococcus horikoshii [Kang 2007b]
- 2.94 mM for cellotriose; Trichoderma viride [Okada 1976]
- 2.97 mM for carboxymethyl cellulose (mutant E225H-K207G, pH 6.0, 85°C); Thermotoga maritima [Zhang 2015b]
- 20.8 mM for carboxymethyl cellulose (pH 7.0, 37°C); uncultured bacterium [Zhou 2016]
- 28.3 mM for hydroxyethylcellulose (pH 7.0, 37°C); uncultured bacterium [Zhou 2016]
- 3.11 mM for carboxymethyl cellulose (pH 5.0, 75°C); Bacillus sp. (in: Bacteria) [Rastogi 2010]
- 3.97 mM for carboxymethyl cellulose (pH 5.0, 55°C); Aspergillus fumigatus [Mehboob 2014]
- 4 mM for p-nitrophenyl-beta-D-cellobioside (35°C); Dickeya chrysanthemi [Garsoux 2004]
- 4.57 mM for p-nitrophenyl cellobiose (pH 5.5, 50°C, mutant enzyme I162A); Pyrococcus horikoshii [Kim 2007]
- 47.3 mM for Laminarin (pH 7.0, 37°C); uncultured bacterium [Zhou 2016]
- 5.1 mM for cellohexaose (pH 7.0, 37°C); uncultured bacterium [Zhou 2016]
- 5.85 mM for p-nitrophenyl cellobiose (pH 5.5, 50°C, mutant enzyme R156A); Pyrococcus horikoshii [Kim 2007]
- 6.69 mM for p-nitrophenyl cellobiose (pH 5.5, 50°C, mutant enzyme H155A); Pyrococcus horikoshii [Kim 2007]
- 6.7 mM for cellopentaose; Ruminiclostridium josui [Fujino 1989]
- 7.24 mM for cellopentaose; Ruminococcus albus [Watanabe 1992]
- 8.85 mM for cellotetraose; Ruminococcus albus [Watanabe 1992]
- for Avicel (Km value 0.0122 mg/ml, pH 5.0, 60°C); Trichoderma atroviride [Huang 2017]
- for Avicel (Km value is 1.01 mg/ml, pH 6.0, 65°C); Paenibacillus barcinonensis [Asha 2012]
- for Avicel (Km-value 19.5 g/l, pH 5.0, 50°C); bacterium enrichment culture [Wang 2015]
- for Barley beta-glucan (Km value 12.2 mg/l, pH 4.5, 90°C); Rasamsonia emersonii [Wang 2014]
- for Barley beta-glucan (Km value 2.2 mg/ml, pH 6.5, 50°C); Aspergillus terreus [Segato 2017]
- for Barley beta-glucan (Km value 20 mg/ml for wild-type, 13 mg/ml for mutant N19A, 21 mg/ml for mutant N42A, 22 mg/ml for mutant N194A, respectively, pH 5.0, 40°C); Talaromyces verruculosus [Dotsenko 2016]
- for Barley beta-glucan (Km-value 1.29 mg/ml, pH 6.5, 70°C); Humicola insolens [Xu 2015b]
- for beechwood xylan (Km-value: 60.6 mg/ml, fusion enzyme (EG-M-Xyn) of endoglucanase (cellulase) from Teleogryllus emma and xylanase from Thermomyces lanuginosus, pH 5.0, 70°C); Teleogryllus emma [Chen 2018b]
- for beta-1,4-D-glucan (Km-value: 9.82 mg/ml, pH 5.0, 55°C); Thermochaetoides thermophila [Hua 2018]
- for beta-1,4-D-xylan (Km-value: 10.28 mg/ml, pH 5.0, 55°C); Thermochaetoides thermophila [Hua 2018]
- for beta-Glucan (Km value 22.8 mg/ml, pH 5.0, 50°C); Talaromyces verruculosus [Merzlov 2015]
- for beta-Glucan (Km value for wild-type is 2.08 mg/ml, for mutant Y61G 3.75 mg/ml, pH 5.0, 85°C); Thermotoga maritima [Cheng 2012]
- for birchwood xylan (Km value 4.37 mg/ml, pH 5.0, temperature not specified in the publication); uncultured microorganism [Cheng 2016]
- for carboxymethyl cellulose (46.2 mg/l and vmax: 17.1 micromol/min/mg, pH 7, 60°C); Phialophora sp. CGMCC 3328 [Zhao 2012]
- for carboxymethyl cellulose (71.9 mg/l and vmax: 28.6 micromol/min/mg, pH 7, 65°C); Phialophora sp. CGMCC 3328 [Zhao 2012]
- for carboxymethyl cellulose (KM value is 0.01 mg/ml, pH 4.8, 50°C); Rhizopus arrhizus [Kupski 2014]
- for carboxymethyl cellulose (KM value is 0.20 mg/ml according to Lineweaver-Burk method and 0.28 mg/ml according to Hanes-Wolf method, pH 4.8, 50°C); Trichoderma reesei [Kupski 2014]
- for carboxymethyl cellulose (Km value 1.9 mg/ml, pH 7.0, 65°C); Bacillus vallismortis [Gaur 2015]
- for carboxymethyl cellulose (Km value 31.7 mg/l, pH 4.5, 90°C); Rasamsonia emersonii [Wang 2014]
- for carboxymethyl cellulose (Km value 37 mg/ml, pH 4.6, 60°C); Thermoascus aurantiacus [Dave 2015]
- for carboxymethyl cellulose (Km value 4.6 mg/ml, pH 5.0, 60°C); Thermochaetoides thermophila [Li 2003b]
- for carboxymethyl cellulose (Km value in absence of Mn2+ 10.5 mg/ml, in presence of Mn2+ 7.8 mg/ml, pH 5.5, 60°C); Mycothermus thermophilus [Meleiro 2017]

References:
[Fujino 1989] Fujino, T.; Sukhumavasi, J.; Sasaki, T.; Ohmiya, K.; Shimizu, S. Purification and properties of an endo-1,4-beta-glucanase from Clostridium josui (1989), J. Bacteriol., 171, 4076-4079.
[Kanda 1980] Kanda, T.; Wakabayashi, K.; Nisizawa, K. Purification and properties of a lower-molecular-weight endo-cellulase from Irpex lacteus (Polyporus tulipiferae) (1980), J. Biochem., 87, 1625-1634.
[Okada 1975b] Okada, G.; Nisizawa, K. Enzymatic studies on a cellulase system of Trichoderma viride. III. Transglycosylation properties of two cellulase components of random type (1975), J. Biochem., 78, 297-306.
[Okada 1976] Okada, G. Enzymatic studies on a cellulase system of Trichoderma viride. IV. Purification and properties of a less-random type cellulase (1976), J. Biochem., 80, 913-922.
[Busto 1998] Busto, M.D.; Ortega, N.; Perez-Mateos, M. Characterization of microbial endo-beta-glucanase immobilized in alginate beads (1998), Acta Biotechnol., 18, 189-200.
[Tomme 1994] Tomme, P.; Gilkes, N.R.; Miller Jr., R.C.; Warren, A.J.; Kilburn, D.G. An internal cellulose-binding domain mediates adsorption of an engineered bifunctional xylanase/cellulase (1994), Protein Eng., 7, 117-123.
[Watanabe 1992] Watanabe, Y.; Moriyama, R.; Matsuda, T.; Shimizu, S.; Ohmiya, K. Purification and properties of the endo-1,4-beta-glucanase III from Ruminococcus albus (1992), J. Ferment. Bioeng., 73, 54-57.
[Hakamada 2002] Hakamada, Y.; Endo, K.; Takizawa, S.; Kobayashi, T.; Shirai, T.; Yamane, T.; Ito, S. Enzymatic properties, crystallization, and deduced amino acid sequence of an alkaline endoglucanase from Bacillus circulans (2002), Biochim. Biophys. Acta, 1570, 174-180.
[Li 2003a] Li, D.C.; Lu, M.; Li, Y.L.; Lu, J. Purification and characterization of an endocellulase from the thermophilic fungus Chaetomium thermophilum CT2 (2003), Enzyme Microb. Technol., 33, 932-937.
[Ye 2001] Ye, X.Y.; Ng, T.B.; Cheng, K.J. Purification and characterization of a cellulase from the ruminal fungus Orpinomyces joyonii cloned in Escherichia coli (2001), Int. J. Biochem. Cell Biol., 33, 87-94.
[Rahman 2002] Rahman, M.; Bhuiyan, S.H.; Nirasawa, S.; Kitaoka, M.; Hayashi, K. Characterization of an endo-beta-1,4-glucanase of Thermotoga maritima expressed in Escherichia coli (2002), J. Appl. Glycosci., 49, 487-495.
[Mawadza 2000] Mawadza, C.; Hatti-Kaul, R.; Zvauya, R.; Mattiasson, B. Purification and characterization of cellulases produced by two Bacillus strains (2000), J. Biotechnol., 83, 177-187.
[Garsoux 2004] Garsoux, G.; Lamotte, J.; Gerday, C.; Feller, G. Kinetic and structural optimization to catalysis at low temperatures in a psychrophilic cellulase from the Antarctic bacterium Pseudoalteromonas haloplanktis (2004), Biochem. J., 384, 247-253.
[Zhou 2004] Zhou, W.; Irwin, D.C.; Escovar-Kousen, J.; Wilson, D.B. Kinetic studies of Thermobifida fusca Cel9A active site mutant enzymes (2004), Biochemistry, 43, 9655-9663.
[Bukhtojarov 2004a] Bukhtojarov, F.E.; Ustinov, B.B.; Salanovich, T.N.; Antonov, A.I.; Gusakov, A.V.; Okunev, O.N.; Sinitsyn, A.P. Cellulase complex of the fungus Chrysosporium lucknowense: isolation and characterization of endoglucanases and cellobiohydrolases (2004), Biochemistry, 69, 542-551.
[Bukhtojarov 2004b] Bukhtojarov, F.E.; Ustinov, B.B.; Salanovich, T.N.; Antonov, A.I.; Gusakov, A.V.; Okunev, O.N.; Sinitsyn, A.P. Cellulase complex of the fungus Chrysosporium lucknowense: isolation and characterization of endoglucanases and cellobiohydrolases (2004), Biokhimiya, 69, 542-551.
[Baba 2005] Baba, Y.; Shimonaka, A.; Koga, J.; Murashima, K.; Kubota, H.; Kono, T. Purification and characterization of a new endo-1,4-beta-D-glucanase from Beltraniella portoricensis (2005), Biosci. Biotechnol. Biochem., 69, 1198-1201.
[Gruno 2004] Gruno, M.; Vaeljamaee, P.; Pettersson, G.; Johansson, G. Inhibition of the Trichoderma reesei cellulases by cellobiose is strongly dependent on the nature of the substrate (2004), Biotechnol. Bioeng., 86, 503-511.
[Rajoka 2004] Rajoka, M.I.; Ashraf, Y.; Khalid, A.M. Kinetic of improved production and carboxymethyl cellulose hydrolysis by an endo-glucanase from a derepressed mutant of Cellulomonas biazotea (2004), Biotechnol. Lett., 26, 1329-1333.
[Xu 2004] Xu, P.; Distel, D.L. Purification and characterization of an endo-1,4-beta-D-glucanase from the cellulolytic system of the wood-boring marine mollusk Lyrodus pedicellatus (Bivalvia: Teredinidae) (2004), Mar. Biol., 144, 947-953.
[Saad 2004] Saad, R.R.; Fawzi, E.M. Purification and some properties of an extracellular 1,4-beta-endoglucanase from Trichoderma longibrachiatum (2004), New Egypt. J. Microbiol., 8, 1-9.
[Feng 2007] Feng, Y.; Duan, C.J.; Pang, H.; Mo, X.C.; Wu, C.F.; Yu, Y.; Hu, Y.L.; Wei, J.; Tang, J.L.; Feng, J.X. Cloning and identification of novel cellulase genes from uncultured microorganisms in rabbit cecum and characterization of the expressed cellulases (2007), Appl. Microbiol. Biotechnol., 75, 319-328.
[Liu 2006a] Liu, J.; Xia, W. Purification and characterization of a bifunctional enzyme with chitosanase and cellulase activity from commercial cellulase (2006), Biochem. Eng. J., 30, 82-87.
[Kim 2007] Kim, H.W.; Takagi, Y.; Hagihara, Y.; Ishikawa, K. Analysis of the putative substrate binding region of hyperthermophilic endoglucanase from Pyrococcus horikoshii (2007), Biosci. Biotechnol. Biochem., 71, 2585-2587.
[Kang 2007a] Kang, H.J.; Uegaki, K.; Fukada, H.; Ishikawa, K. Improvement of the enzymatic activity of the hyperthermophilic cellulase from Pyrococcus horikoshii (2007), Extremophiles, 11, 251-256.
[Jabbar 2008] Jabbar, A.; Rashid, M.H.; Javed, M.R.; Perveen, R.; Malana, M.A. Kinetics and thermodynamics of a novel endoglucanase (CMCase) from Gymnoascella citrina produced under solid-state condition (2008), J. Ind. Microbiol. Biotechnol., 35, 515-524.
[Kang 2007b] Kang, H.J.; Ishikawa, K. Analysis of active center in hyperthermophilic cellulase from Pyrococcus horikoshii (2007), J. Microbiol. Biotechnol., 17, 1249-1253.
[Javed 2008] Javed, M.R.; Rashid, M.H.; Nadeem, H.; Riaz, M.; Perveen, R. Catalytic and Thermodynamic Characterization of Endoglucanase (CMCase) from Aspergillus oryzae cmc-1 (2008), Appl. Biochem. Biotechnol., 157, 483-497.
[Koga 2008] Koga, J.; Baba, Y.; Shimonaka, A.; Nishimura, T.; Hanamura, S.; Kono, T. Purification and characterization of a new family 45 endoglucanase, STCE1, from Staphylotrichum coccosporum and its overproduction in Humicola insolens (2008), Appl. Environ. Microbiol., 74, 4210-4217.
[Kim 2008b] Kim, N.; Choo, Y.M.; Lee, K.S.; Hong, S.J.; Seol, K.Y.; Je, Y.H.; Sohn, H.D.; Jin, B.R. Molecular cloning and characterization of a glycosyl hydrolase family 9 cellulase distributed throughout the digestive tract of the cricket Teleogryllus emma (2008), Comp. Biochem. Physiol. B, 150, 368-376.
[Robledo 2008] Robledo, M.; Jimenez-Zurdo, J.I.; Velazquez, E.; Trujillo, M.E.; Zurdo-Pineiro, J.L.; Ramirez-Bahena, M.H.; Ramos, B.; Diaz-Minguez, J.M.; Dazzo, F.; Martinez-Molina, E.; Mateos, P.F. Rhizobium cellulase CelC2 is essential for primary symbiotic infection of legume host roots (2008), Proc. Natl. Acad. Sci. USA, 105, 7064-7069.
[Saleem 2008] Saleem, M.; Akhtar, M.S.; Yasmin, R.; Zahid, M.; Malik, N.N.; Afzal, M.; Rajoka, M.I. Production, purification and characterization of beta-1,4-endoglucanase from a novel bacterial strain CTP-09 of a Bacillus sp (2008), Protein Pept. Lett., 15, 402-410.
[Bao 2011] Bao, L.; Huang, Q.; Chang, L.; Zhou, J.; Lu, H. Screening and characterization of a cellulase with endocellulase and exocellulase activity from yak rumen metagenome (2011), J. Mol. Catal. B, 73, 104-110.
[Rastogi 2010] Rastogi, G.; Bhalla, A.; Adhikari, A.; Bischoff, K.M.; Hughes, S.R.; Christopher, L.P.; Sani, R.K. Characterization of thermostable cellulases produced by Bacillus and Geobacillus strains (2010), Biores. Technol., 101, 8798-8806.
[Yang 2012] Yang, T.C.; Legault, S.; Kayiranga, E.A.; Kumaran, J.; Ishikawa, K.; Sung, W.L. The N-terminal beta-sheet of the hyperthermophilic endoglucanase from Pyrococcus horikoshii is critical for thermostability (2012), Appl. Environ. Microbiol., 78, 3059-3067.
[Bauer 1999] Bauer, M.W.; Driskill, L.E.; Callen, W.; Snead, M.A.; Mathur, E.J.; Kelly, R.M. An endoglucanase, EglA, from the hyperthermophilic archaeon Pyrococcus furiosus hydrolyzes beta-1,4 bonds in mixed-linkage (1-->3),(1-->4)-beta-D-glucans and cellulose (1999), J. Bacteriol., 181, 284-290.
[Huang 2005a] Huang, Y.; Krauss, G.; Cottaz, S.; Driguez, H.; Lipps, G. A highly acid-stable and thermostable endo-beta-glucanase from the thermoacidophilic archaeon Sulfolobus solfataricus (2005), Biochem. J., 385, 581-588.
[Kufner 2013] Kufner, K.; Lipps, G. Construction of a chimeric thermoacidophilic beta-endoglucanase (2013), BMC Biochem., 14, 11.
[Kim 2010a] Kim, H.W.; Ishikawa, K. Complete saccharification of cellulose at high temperature using endocellulase and beta-glucosidase from Pyrococcus sp. (2010), J. Microbiol. Biotechnol., 20, 889-892.
[Kupski 2014] Kupski, L.; Pagnussatt, F.A.; Buffon, J.G.; Furlong, E.B. Endoglucanase and total cellulase from newly isolated Rhizopus oryzae and Trichoderma reesei: production, characterization, and thermal stability (2014), Appl. Biochem. Biotechnol., 172, 458-468.
[Cheng 2012] Cheng, Y.; Ko, T.; Huang, J.; Wu, T.; Lin, C.; Luo, W.; Li, Q.; Ma, Y.; Huang, C.; Wang, A.; Liu, J.; Guo, R. Enhanced activity of Thermotoga maritima cellulase 12A by mutating a unique surface loop (2012), Appl. Microbiol. Biotechnol., 95, 661-669.
[Wang 2014] Wang, K.; Luo, H.; Bai, Y.; Shi, P.; Huang, H.; Xue, X.; Yao, B. A thermophilic endo-1,4-beta-glucanase from Talaromyces emersonii CBS394.64 with broad substrate specificity and great application potentials (2014), Appl. Microbiol. Biotechnol., 98, 7051-7060.
[Balsan 2012] Balsan, G.; Astolfi, V.; Benazzi, T.; Meireles, M.A.; Maugeri, F.; Di Luccio, M.; Dal Pra, V.; Mossi, A.J.; Treichel, H.; Mazutti, M.A. Characterization of a commercial cellulase for hydrolysis of agroindustrial substrates (2012), Bioprocess Biosyst. Eng., 35, 1229-1237.
[Asha 2012] Asha, B.M.; Revathi, M.; Yadav, A.; Sakthivel, N. Purification and characterization of a thermophilic cellulase from a novel cellulolytic strain, Paenibacillus barcinonensis (2012), J. Microbiol. Biotechnol., 22, 1501-1509.
[Mehboob 2014] Mehboob, N.; Asad, M.J.; Asgher, M.; Gulfraz, M.; Mukhtar, T.; Mahmood, R.T. Exploring thermophilic cellulolytic enzyme production potential of Aspergillus fumigatus by the solid-state fermentation of wheat straw (2014), Appl. Biochem. Biotechnol., 172, 3646-3655.
[Qi 2014] Qi, F.; Zhang, W.; Zhang, F.; Chen, G.; Liu, W Deciphering the effect of the different N-glycosylation sites on the secretion, activity, and stability of cellobiohydrolase I from Trichoderma reesei (2014), Appl. Environ. Microbiol., 80, 3962-3971.
[Zhou 2016] Zhou, Y.; Wang, X.; Wei, W.; Xu, J.; Wang, W.; Xie, Z.; Zhang, Z.; Jiang, H.; Wang, Q.; Wei, C. A novel efficient beta-glucanase from a paddy soil microbial metagenome with versatile activities (2016), Biotechnol. Biofuels, 9, 36.
[Gaur 2015] Gaur, R.; Tiwari, S. Isolation, production, purification and characterization of an organic-solvent-thermostable alkalophilic cellulase from Bacillus vallismortis RG-07 (2015), BMC Biotechnol., 15, 19.
[Wang 2015] Wang, M.; Lai, G.L.; Nie, Y.; Geng, S.; Liu, L.; Zhu, B.; Shi, Z.; Wu, X.L. Synergistic function of four novel thermostable glycoside hydrolases from a long-term enriched thermophilic methanogenic digester (2015), Front. Microbiol., 6, 509.
[Huy 2016a] Huy, N.D.1; Nguyen, C.L.; Park, H.S.; Loc, N.H.; Choi, M.S.; Kim, D.H.; Seo, J.W.; Park, S.M. Characterization of a novel manganese dependent endoglucanase belongs in GH family 5 from Phanerochaete chrysosporium (2016), J. Biosci. Bioeng., 121, 154-159.
[Xu 2015b] Xu, X.; Li, J.; Zhang, W.; Huang, H.; Shi, P.; Luo, H.; Liu, B.; Zhang, Y., Zhang, Z., Fan, Y.; Yao, B. A neutral thermostable beta-1,4-glucanase from Humicola insolens Y1 with potential for applications in various industries (2015), PLoS One, 10, e0124925.
[Zhang 2015b] Zhang, J.; Shi, H.; Xu, L.; Zhu, X.; Li, X. Site-directed mutagenesis of a hyperthermophilic endoglucanase Cel12B from Thermotoga maritima based on rational design (2015), PLoS ONE, 10, e0133824.
[Bayram Akcapinar 2015] Bayram Akcapinar, G.; Venturini, A.; Martelli, P.L.; Casadio, R.; Sezerman, U.O. Modulating the thermostability of endoglucanase I from Trichoderma reesei using computational approaches (2015), Protein Eng. Des. Sel., 28, 127-135.
[Zhao 2012] Zhao, J.; Shi, P.; Li, Z.; Yang, P.; Luo, H., Bai, Y., Wang, Y.; Yao, B. Two neutral thermostable cellulases from Phialophora sp. G5 act synergistically in the hydrolysis of filter paper (2012), Bioresour. Technol., 121, 404-410.
[Meleiro 2017] Meleiro, L.; Carli, S.; Fonseca-Maldonado, R.; da Silva Torricillas, M.; Zimbardi, A.; Ward, R.; Jorge, J.; Furriel, R. Overexpression of a cellobiose-glucose-halotolerant endoglucanase from Scytalidium thermophilum (2017), Appl. Biochem. Biotechnol., 185, 316-333.
[Huang 2005b] Huang, Y.; Krauss, G.; Cottaz, S.; Driguez, H.; Lipps, G. A highly acid-stable and thermostable endo-beta-glucanase from the thermoacidophilic archaeon Sulfolobus solfataricus (2005), Biochem. J., 15, 581-588 .
[Merzlov 2015] Merzlov, D.A.; Zorov, I.N.; Dotsenko, G.S.; Denisenko, Y.A.; Rozhkova, A.M.; Satrutdinov, A.D.; Rubtsova, E.A.; Kondratieva, E.G.; Sinitsyn, A.P. Properties of enzyme preparations and homogeneous enzymes - endoglucanases EG2 Penicillium verruculosum and LAM Myceliophthora thermophila (2015), Biochemistry (Moscow), 80, 473-482 .
[Dave 2015] Dave, B.; Sudhir, A.; Subramanian, R. Purification and properties of an endoglucanase from Thermoascus aurantiacus (2015), Biotechnol. Rep., 6, 85-90 .
[Li 2003b] Li, D.; Lu, M.; Li, Y.; Lu, J. Purification and characterization of an endocellulase from the thermophilic fungus Chaetomium thermophilum CT2 (2003), Enzyme Microb. Technol., 33, 932-937 .
[Huy 2016b] Huy, N.D.; Nguyen, C.L.; Park, H.S.; Loc, N.H.; Choi, M.S.; Kim, D.H.; Seo, J.W.; Park, S.M. Characterization of a novel manganese dependent endoglucanase belongs in GH family 5 from Phanerochaete chrysosporium (2016), J. Biosci. Bioeng., 121, 154-159 .
[Voutilainen 2010] Voutilainen, S.; Murray, P.; Tuohy, M.; Koivula, A. Expression of Talaromyces emersonii cellobiohydrolase Cel7A in Saccharomyces cerevisiae and rational mutagenesis to improve its thermostability and activity (2010), Protein Eng. Des. Sel., 23, 69-79 .
[Huang 2017] Huang, X.M.; Li, Q.Q.; Chen, X.L.; Fan, J.X.; Xu, X.H.; Sun, X.D.; Li, D.Y.; Zhao, H.X. Expression and characteristics of an endoglucanase from Trichoderma atroviride (TaEGII) in Saccharomyces cerevisiae (2017), Appl. Biochem. Biotechnol., 182, 1158-1170 .
[Segato 2017] Segato, F.; Dias, B.; Berto, G.L.; de Oliveira, D.M.; De Souza, F.H.M.; Citadini, A.P.; Murakami, M.T.; Damasio, A.R.L.; Squina, F.M.; Polikarpov, I. Cloning, heterologous expression and biochemical characterization of a non-specific endoglucanase family 12 from Aspergillus terreus NIH2624 (2017), Biochim. Biophys. Acta, 1865, 395-403 .
[Dotsenko 2016] Dotsenko, A.; Gusakov, A.; Rozhkova, A.; Sinitsyna, O.; Nemashkalov, V.; Sinitsyn, A. Effect of N-linked glycosylation on the activity and other properties of recombinant endoglucanase IIa (Cel5A) from Penicillium verruculosum (2016), Protein Eng. Des. Sel., 29, 495-501 .
[Cheng 2016] Cheng, J.; Huang, S.; Jiang, H.; Zhang, Y.; Li, L.; Wang, J.; Fan, C. Isolation and characterization of a non-specific endoglucanase from a metagenomic library of goat rumen (2016), World J. Microbiol. Biotechnol., 32, 1-8 .
[Ul Haq 2015] Ul Haq, I.; Muneer, B.; Hussain, Z.; Khan, M.; Afzal, S.; Majeed, S.; Akram, F.; Akmal, S. Thermodynamic and saccharification analysis of cloned GH12 endo-1,4-beta-glucanase from Thermotoga petrophila in a mesophilic host (2015), Protein Pept. Lett., 22, 785-794 .
[Zeng 2018] Zeng, X.; Xue, D. Increasing of activity and thermostability of cold active butanol-tolerant endoglucanase from a marine Rhodococcus sp. under high concentrations of butanol condition (2018), 3 Biotech, 8, 265 .
[Saxena 2018] Saxena, H.; Hsu, B.; de Asis, M.; Zierke, M.; Sim, L.; Withers, S.G.; Wakarchuk, W. Characterization of a thermostable endoglucanase from Cellulomonas fimi ATCC484 (2018), Biochem. Cell Biol., 96, 68-76 .
[Zanchetta 2018] Zanchetta, A.; Dos Santos, A.C.F.; Ximenes, E.; da Costa Carreira Nunes, C.; Boscolo, M.; Gomes, E.; Ladisch, M.R. Temperature dependent cellulase adsorption on lignin from sugarcane bagasse (2018), Biores. Technol., 252, 143-149 .
[Silva 2018] Silva, T.P.; de Albuquerque, F.S.; Dos Santos, C.W.V.; Franco, M.; Caetano, L.C.; Pereira, H.J.V. Production, purification, characterization and application of a new halotolerant and thermostable endoglucanase of Botrytis ricini URM 5627 (2018), Biores. Technol., 270, 263-269 .
[Nath 2019] Nath, P.; Dhillon, A.; Kumar, K.; Sharma, K.; Jamaldheen, S.B.; Moholkar, V.S.; Goyal, A. Development of bi-functional chimeric enzyme (CtGH1-L1-CtGH5-F194A) from endoglucanase (CtGH5) mutant F194A and ?-1,4-glucosidase (CtGH1) from Clostridium thermocellum with enhanced activity and structural integrity (2019), Biores. Technol., 282, 494-501 .
[Khalili Ghadikolaei 2018] Khalili Ghadikolaei, K.; Gharechahi, J.; Haghbeen, K.; Akbari Noghabi, K.; Hosseini Salekdeh, G.; Shahbani Zahiri, H. A cold-adapted endoglucanase from camel rumen with high catalytic activity at moderate and low temperatures an anomaly of truly cold-adapted evolution in a mesophilic environment (2018), Extremophiles, 22, 315-326 .
[Basit 2018] Basit, A.; Liu, J.; Miao, T.; Zheng, F.; Rahim, K.; Lou, H.; Jiang, W. Characterization of two endo-beta-1, 4-xylanases from Myceliophthora thermophila and their saccharification efficiencies, synergistic with commercial cellulase (2018), Front. Microbiol., 9, 233 .
[Chen 2018b] Chen, C.C.; Gao, G.J.; Kao, A.L.; Tsai, Z.C. Bi-functional fusion enzyme (EG-M-Xyn)EG-M-Xyn displaying endoglucanase and xylanase activities and its utility in improving lignocellulose degradation (2018), Int. J. Biol. Macromol., 111, 722-729 .
[Hua 2018] Hua, C.; Li, W.; Han, W.; Wang, Q.; Bi, P.; Han, C.; Zhu, L. Characterization of a novel thermostable GH7 endoglucanase from Chaetomium thermophilum capable of xylan hydrolysis (2018), Int. J. Biol. Macromol., 117, 342-349 .
[Dos Santos 2018] Dos Santos, Y.Q.; de Veras, B.O.; de Franca, A.F.J.; Gorlach-Lira, K.; Velasques, J.; Migliolo, L.; Dos Santos, E.A. A new salt-tolerant thermostable cellulase from a marine Bacillus sp. strain (2018), J. Microbiol. Biotechnol., 28, 1078-1085 .
[Li 2018c] Li, L.; Huang, C.; Zhao, F.; Deng, T.; Lin, Y.; Zheng, S.; Liang, S.; Han, S. Improved production and characterization of Volvariella volvacea endoglucanase 1 expressed in Pichia pastoris (2018), Protein Expr. Purif., 152, 107-113 .